Caption: The hypothetical model of diterpenoid synthesis regulatory network associated with A. vilmorinianum. In cytoplasm, acetyl CoA forms IPP through MVA pathway. In MVA pathway, HMGS gene is regulated by mir6300. In plastids, glycolide 3-phosphate and pyruvic acid form IPP through MEP pathway. IPP molecules are condensed into farnesyl pyrophosphate, and farnesyl pyrophosphate is regulated by FDP regulatory pathway to complete terpene skeleton synthesis. GGPPS enters the diterpene metabolic pathway through the interaction of CDPS, KS and KO genes, and forms aconitine and its derivatives through the interaction of transcription factors and CYP450. Finally, aconitine and other diterpenoid alkaloids were synthesized
Paper: De novo RNA sequencing and analysis reveal the putative genes involved in diterpenoid biosynthesis in Aconitum vilmorinianum roots. Yi-Guo Li, et al. 3 Biotech. 2021 Feb;11(2):96. PMC7840826, F3
Pathway figure: De novo RNA sequencing and analysis reveal the putative genes involved in diterpenoid biosynthesis in Aconitum vilmorinianum roots
